Reaction: 3'-NADP+ + Ferredoxin-NADP(H) reductase <-> Enzyme-ligand complex (SABIO-RK)

Spinacia oleracea: enzyme, PETH (P00455). Source: Association of ferredoxin-NADP+ reductase with NADP(H) specificity and oxidation-reduction properties (PMID 3755438).
  - 3'-NADP+ + Ferredoxin-NADP(H) reductase => Enzyme-ligand complex